Candidate Homo sapiens genes, from OCR of the figure and alias matching: FMO3, ESR1, HSPA1B, HSP90AA1, UBC

Caption: Liver analysis. (A) Protein-protein interaction network generated with STRING from DEGs in the Liver. The network comprises 937 nodes and connected with 2691 edges (p-value of 1.0 e-16). For the rest of the details see Fig. and also high resolution panel A in Supplementary information . (B) The graph shows t the results from the pathway enrichment analyses for the DEGs obtained from the liver. The bars depict the negative logarithm of the false discovery rate (FDR). (C) Genes with the highest degree of connectivity obtained from the PPI network with Cytoscape. D.I–IV) Top four modules obtained from the PPI network using Cytoscape’s plugin MCODE (Red nodes: Upregulated in hepta KO mice; Green nodes: Downregulated in heptaKO mice).
Paper: RNA-seq analysis reveals TRPC genes to impact an unexpected number of metabolic and regulatory pathways. Karina Formoso, et al. Sci Rep. 2020;10:7227. PMC7190874, F10
Pathway figure: Liver analysis
